Tetrahydrofolate biosynthesis in Staphylococcus aureus (strain N315)

Class: Cofactor biosynthesis

Sub-pathway: 2-amino-4-hydroxy-6-hydroxymethyl-7,8-dihydropteridine diphosphate from 7,8-dihydroneopterin triphosphate
Step 3 of 4: Dihydroneopterin aldolase, gene folB (SA0473), UniProt P64146, EC 4.1.2.25, 5.1.99.8
  7,8-dihydroneopterin = 6-hydroxymethyl-7,8-dihydropterin + glycolaldehyde [RHEA:10540]
  7,8-dihydroneopterin = 7,8-dihydromonapterin [RHEA:45328]
  Function: Catalyzes the conversion of 7,8-dihydroneopterin to 6-hydroxymethyl-7,8-dihydropterin. Can also catalyze the epimerization of carbon 2' of dihydroneopterin to dihydromonapterin.

Sub-pathway: 7,8-dihydrofolate from 2-amino-4-hydroxy-6-hydroxymethyl-7,8-dihydropteridine diphosphate and 4-aminobenzoate
Step 1 of 2: Dihydropteroate synthase, gene folP (SA0472), UniProt P64142, EC 2.5.1.15
  (7,8-dihydropterin-6-yl)methyl diphosphate + 4-aminobenzoate = 7,8-dihydropteroate + diphosphate [RHEA:19949]
  Cofactors: Mg(2+)

Sub-pathway: 5,6,7,8-tetrahydrofolate from 7,8-dihydrofolate
Step 1 of 1: Dihydrofolate reductase, gene folA (SA1259), UniProt P99079, EC 1.5.1.3
  (6S)-5,6,7,8-tetrahydrofolate + NADP(+) = 7,8-dihydrofolate + NADPH + H(+) [RHEA:15009]
